Candidate Homo sapiens genes, from OCR of the figure and alias matching: IL6, IL6ST, LRPPRC, IL6R, CISH, JAK1, JAK2, JAK3, TYK2, SOAT1, STAT1, STAT2, STAT3, STAT4, STAT6, STAT5A, STAT5B, PIK3CA, PIK3CB, PIK3CD, PIK3CG, PIK3R3, PIK3R4, PIK3R5, PIK3R6, PIK3R1, PIK3R2, AKT1, AKT2, AKT3, NFKB1, RELA, RELB, REL, NFKB2, MAPK1, MAPK3, MAPK11, MAPK12, MAPK13, MAPK14, MAPK8, MAPK9, MAPK10, EPHB2

Caption: Interleukin-6 (IL-6) signaling pathways. In the classical IL-6 signaling pathway, induced by binding of IL-6 to membrane-bound IL-6R, the activation of JAK/STAT, AKT, and MAPK pathways determines the release of cytokines and consequent feedback inhibition through SOCS. In the trans-signaling pathway, in which the IL-6/IL-6R complex activates gp130, there is a shift toward greater JAK/STAT signaling than MAPK signaling through suppression of SOCS, leading to greater transcription of cytokines and a proinflammatory state. AKT: protein kinase B; ERK: extracellular regulated kinases; gp130: glycoprotein 130; IL-6: interleukin 6; IL-6R: interleukin 6 receptor; JAK: Janus kinase; MAPK: mitogen-activated protein kinase; NFkB: nuclear factor kappa B; PI3K: phosphatidylinositol 3-kinases; sIL-6R: soluble IL-6 receptor; SOCS: suppressor of cytokine signalling; STAT: signal transducer and activator of transcription.
Paper: Does Interleukin-6 Bridge SARS-CoV-2 With Virus-Associated Cancers?. Aldo Venuti, et al. J Immunother Precis Oncol. 2021 May;4(2):79-85. PMC9153257, F1
Pathway figure: Does Interleukin-6 Bridge SARS-CoV-2 With Virus-Associated Cancers?
